Causal activity model. Organism: Mus musculus.

1. activity of Kcnj8 [PMID 17883401]
   occurs in: presynapse [PMID 17883401]
2. activity of Kcnj8 [PMID 17883401]
   occurs in: hippocampus [PMID 17883401]
3. activity of Abcc8 [PMID 17883401]
   is causally upstream of or within neuromuscular process [PMID 17883401]
4. activity of Kcnj8 [PMID 17883401]
   is causally upstream of or within neuromuscular process [PMID 17883401]
5. activity of Kcnj8 [PMID 17883401]
   is causally upstream of or within glutamate secretion, neurotransmission [PMID 17883401]
6. activity of Abcc8 [PMID 17883401]
   is causally upstream of or within glutamate secretion, neurotransmission [PMID 17883401]

Gene products: Abcc8, Kcnj8

Model: Kcnj8, Abcc8 mouse PMID:17883401